Dusp13b (MGI:MGI:1351599)
Organism: Mus musculus
Type: Gene Ontology causal activity model

Annotated activities:
- Dusp13b has protein tyrosine/serine/threonine phosphatase activity [direct assay: PMID 11432789]